Drug: Stavudine (USAN/INN)
KEGG drug D00445
Also called: Sanilvudine (JAN); Zerit (TN)

[Properties]
  Formula: C10H12N2O4
  Exact mass: 224.0797
  Mol weight: 224.21

[Efficacy]
  Antiviral, Reverse transcriptase inhibitor

[Diseases]
  HIV-1 infection

[Targets]
  HIV-1 reverse transcriptase

[Pathways of the targets]
  Viral genome structure (ko03230)
  Viral replication (ko03240)
  Viral life cycle - HIV-1 (ko03250)

[Class]
  Antiviral
  DG01890  Nucleoside reverse transcriptase inhibitor (NRTI)
  DG03346  Zidovudine type antiviral
  DG03107  Anti-HIV agent
  DG01656  HIV reverse transcriptase inhibitor

[Classification]
  Anatomical Therapeutic Chemical (ATC) classification > J ANTIINFECTIVES FOR SYSTEMIC USE > J05 ANTIVIRALS FOR SYSTEMIC USE > J05A DIRECT ACTING ANTIVIRALS > J05AF Nucleoside and nucleotide reverse transcriptase inhibitors > J05AF04 Stavudine
  USP drug classification > Antivirals > Anti-HIV Agents, Nucleoside and Nucleotide Reverse Transcriptase Inhibitors (NRTI) > Stavudine
  Drug groups > Antiviral > DG01890  Nucleoside reverse transcriptase inhibitor (NRTI) > DG03346  Zidovudine type antiviral
  Drug groups > Antiviral > DG03107  Anti-HIV agent > DG01656  HIV reverse transcriptase inhibitor
  Antimicrobials > Antivirals > Genome replication inhibitor > HIV reverse transcriptase inhibitor
  Antimicrobials abbreviations > Antivirals > Genome replication inhibitor > HIV reverse transcriptase inhibitor
  New drug approvals in Europe [br08329.html] > European public assessment reports (EPAR) authorised medicine

[Comment]
  Same as: C07312
  ATC code: J05AF04

[Cross-references]
  CAS: 3056-17-5
  PubChem: 7847511
  LigandBox: D00445
  NIKKAJI: J83.276F
